Serotonin and melatonin biosynthesis
Signed pathway graph from Reactome. Organism: Homo sapiens.

Acetyl-CoA activates or gives rise to (+) CoA; N-Acetylserotonin
Acylcarnitine activates or gives rise to (+) Melatonin; S-Adenosylhomocysteine
L-Tryptophan activates or gives rise to (+) 5-Hydroxy-L-tryptophan; 4a-hydroxytetrahydrobiopterin
O2 activates or gives rise to (+) 5-Hydroxy-L-tryptophan; 4a-hydroxytetrahydrobiopterin
Tetrahydrobiopterin activates or gives rise to (+) 5-Hydroxy-L-tryptophan; 4a-hydroxytetrahydrobiopterin
5-Hydroxy-L-tryptophan activates or gives rise to (+) CO2; Serotonin
AANAT activates or gives rise to (+) N-Acetylserotonin
Dopa decarboxylase homodimer (pyridoxal phosphate cofactor) activates or gives rise to (+) Serotonin
Serotonin activates or gives rise to (+) CoA; N-Acetylserotonin
N-Acetylserotonin activates or gives rise to (+) Melatonin; S-Adenosylhomocysteine
Hydroxyindole O-methyltransferase activates or gives rise to (+) S-Adenosylhomocysteine
Tryptophan 5-hydroxylase 1 activates or gives rise to (+) 4a-hydroxytetrahydrobiopterin

Genes (1): AANAT